# PutR regulon

Organism: Bacillus amyloliquefaciens FZB42
Source: RegPrecise 3
Regulator type: Transcription factor
Regulation mode: activator
Size: 4 genes in 1 operons
Method: comparative genomics reconstruction; positions are relative to the first gene's start codon

Regulated operons:
Operon putB-putC-putP-putR
  Site: TTGTGGTAAAACCACAA at -59 (score 6.9)
  putB (RBAM_003440): Proline dehydrogenase (EC 1.5.99.8)
  putC (RBAM_003450): Delta-1-pyrroline-5-carboxylate dehydrogenase (EC 1.5.1.12)
  putP (RBAM_003460): Proline/sodium symporter (TC 2.A.21.2.1)
  putR (RBAM_003470): Putative transcriptional regulator of proline utilization

Biological process: Proline utilization
Effector: Proline
Regulator family: SrmR
Regulator locus tag: RBAM_003470
Regulog: PutR - Bacillales
